FBP2 enzyme module reactions in Escherichia coli
Subsystem of Haiman2020 Functional enzyme states in the E.coli glycolytic proteome metabolic model (BioModels MODEL2012150003), a genome-scale metabolic model of Escherichia coli. It holds 4 reactions and 1 gene.

1. FBP21
   E_FBP2 + D-Fructose-1-6-bisphosphate <-> E_FBP2_c_fdp  (cytosol)
   Genes: b3925

2. FBP23
   E_FBP2_c_fdp <-> E_FBP2_c_f6p  (cytosol)
   Genes: b3925

3. FBP24
   E_FBP2_c_f6p <-> E_FBP2_c_f6p + Phosphate  (cytosol)
   Genes: b3925

4. FBP22
   E_FBP2_c_f6p <-> E_FBP2 + D-Fructose-6-phosphate  (cytosol)
   Genes: b3925